Pathway figure: Autophagy pathway
Paper: Targeting Autophagy in Cancer: Recent Advances and Future Directions. Ravi K. Amaravadi, et al. Cancer Discov. ;9(9):1167-1181. PMC7306856, Figure 1
Possible Homo sapiens genes, matched automatically to the figure's text: PPT1, MTOR, STX17, TBK1, ATG7, ATG3, ATG5, ULK1, ATG12, ATG101, ATG13, ATG16L1, ATG14, WIPI2, NBR1

Caption: The autophagy pathway. There are 7 steps in the autophagy pathway. Steps 1 and 2 prepare intracellular membranes to form AVs by enriching the membrane for phosphatidylinositol 3 phosphate (PI3P). This lipid enrichment supports a complex ubiquitin-like conjugation system that results in the conjugation of LC3 family members to the lipid phosphatidylethanolamine (PE) on emerging AVs (Step 3). LC3 serves as a docking site for cargo adaptors that enable cargo loading into the AV (Step 4). AV maturation (Step 5) is followed by AV–lysosomal fusion (Step 6). Autophagic flux is completed with cargo degradation and recycling of nutrients (Step 7). Enzymes in the pathway that could serve as targets for drug therapy in cancer are highlighted in red.
